Plastid-to-nucleus signaling mechanisms defined by the gun mutants
The genomes uncoupled Mutants Are More Sensitive to Norflurazon Than Wild Type. Lijuan Song, et al. Plant Physiol. 2018 Nov;178(3):965-971. PMC6236591, F1

Plastid-to-nucleus signaling mechanisms defined by the gun mutants. A, Model for GUN-dependent plastid signaling. The gun mutants define three interacting plastid-to-nucleus signaling mechanisms that regulate the expression of Lhcb genes. When chloroplasts experience dysfunction, increases in heme biosynthesis up-regulate the expression of Lhcb. Additionally, Lhcb expression is downregulated by a currently unknown signal (X) that requires GUN1 for either its biosynthesis or transduction and a signaling mechanism that depends on an unknown signal (Y) that converts HY5 acting downstream of cry1 from a positive to a negative regulator of Lhcb expression, possibly by promoting the association of HY5 and a unknown factor (Z; ). Arrows indicate positive regulation. T bars indicate negative regulation. This conversion of light from a positive to a negative regulator appears unique to Lhcb genes (). Plastid-to-nucleus signaling attenuates the light-induced expression of many other PhANGs () using a GUN1-dependent mechanism (; data not shown). This distinct regulation of Lhcb expression by plastid signals may explain the enhanced sensitivity of Lhcb to plastid dysfunction that many laboratories have reported since the early days of plastid-to-nucleus signaling research (). B, Plastid-localized tetrapyrrole biosynthetic pathway of plants. The arrows indicate one or several enzyme-catalyzed reactions. Particular intermediates and enzymes are indicated with black text. Mutant alleles that alter the functions of particular enzymes are indicated with gray text. All of these mutant alleles are loss-of-function alleles except for gun6-1D, which is a gain-of-function allele ().

Possible Homo sapiens genes, matched automatically to the figure's text: CS, CRY1
